A pathway in Bos taurus.

Steps of the pathway:
- PPRC1 -> NRF1
- cAMP -> PKA
- PKA -> CREB1
- CREB1 -> PPARGC1A
- PPARGC1A -> NRF1
- PPARGC1A -> GABPA
- PPARGC1A -> GABPB1
- PPARGC1A -> ESRRA
- PPARGC1B -> NRF1
- TFB1M is linked to TFAM
- TFAM is linked to TFB2M
- TFAM is linked to POLRMT
- Ca²⁺ -> CAMK4
- Ca²⁺ -> PPP3CA
- CAMK4 -> CREB1
- PPP3CA -> PPARGC1A
- MYEF2 -> PPARGC1A

Also drawn, without a connecting line: HCFC1; MTERFD1 (MTERF3); SP1; cGMP

Gene products (19): TFAM, HCFC1, TFB1M, TFB2M, PPRC1, MTERF3, MTERF1, GABPA, POLRMT, ESRRA, NRF1, GABPB1, SP1, PPARGC1A, PPARGC1B, MYEF2, CAMK4, CREB1, PPP3CA

Small molecules: cGMP, cAMP, Ca²⁺

Pathway name: Mitochondrial gene expression
Bos taurus pathway, WikiPathways WP3134
This pathway was inferred from Homo sapiens pathway WP391 with a 100.0% conversion rate.
Classified as: mitochondrial transcription pathway

Numerous nuclear-encoded genes co-ordinate the expression of genes encoded on the mitochondrial genome.

References:
- Scarpulla RC (2008) Transcriptional paradigms in mammalian mitochondrial biogenesis and function. Physiol Rev. PMID 18391175